Regulator: HCK (HCK proto-oncogene, Src family tyrosine kinase)
Species: Homo sapiens
Database: CollecTRI2
Regulator class: candidate transcription cofactor
Content: signed links from curated resources and from text mining of abstracts (ExTRI2); counts in brackets are statements of an increase or a decrease

Activated targets (32):
- BTK (Bruton tyrosine kinase): ExTRI2 (3 up, 0 down); PMID 35255496, 34132782, 36051045
- GLI1 (GLI family zinc finger 1): ExTRI2; PMID 26619401
- PIM1 (Pim-1 proto-oncogene, serine/threonine kinase): ExTRI2; PMID 12411494
- NLRP3 (NLR family pyrin domain containing 3): ExTRI2; PMID 33041826
- TXK (TXK tyrosine kinase): ExTRI2; PMID 7594554
- MCL1 (MCL1 apoptosis regulator, BCL2 family member): ExTRI2; PMID 24145282
- PRKCG (protein kinase C gamma): ExTRI2; PMID 27531930
- PRKCD (protein kinase C delta): ExTRI2; PMID 27531930
- CXCL8 (C-X-C motif chemokine ligand 8): ExTRI2; PMID 20181660
- FCER2 (Fc epsilon receptor II): ExTRI2; PMID 29104574
- ITGAM (integrin subunit alpha M): ExTRI2; PMID 34106001
- IL6 (interleukin 6): ExTRI2; PMID 22021612
- MAPK1 (mitogen-activated protein kinase 1): ExTRI2; PMID 35255496
- RAC1 (Rac family small GTPase 1): ExTRI2; PMID 26205662
- MAPK14 (mitogen-activated protein kinase 14): ExTRI2; PMID 10754332
- IFNG (interferon gamma): ExTRI2 (3 up, 0 down); PMID 21169470, 25100610
- SYK (spleen associated tyrosine kinase): ExTRI2 (4 up, 0 down); PMID 35255496
- CASP3 (caspase 3): ExTRI2; PMID 27053350
- STAT5A (signal transducer and activator of transcription 5A): ExTRI2; PMID 17503465
- PYCARD (PYD and CARD domain containing): ExTRI2; PMID 31878047
- CTNNB1 (catenin beta 1): ExTRI2; PMID 36745103
- AKT1 (AKT serine/threonine kinase 1): ExTRI2; PMID 35255496
- FCRL4 (Fc receptor like 4): ExTRI2; PMID 25972488
- WNK1 (WNK lysine deficient protein kinase 1): ExTRI2; PMID 19739668
- STAT3 (signal transducer and activator of transcription 3): ExTRI2 (3 up, 0 down); PMID 12244095, 31992566
- CDK6 (cyclin dependent kinase 6): ExTRI2 (2 up, 0 down); PMID 27323399, 34167558
- ABL2 (ABL proto-oncogene 2, non-receptor tyrosine kinase): ExTRI2 (2 up, 0 down); PMID 12748290, 27358479
- CCL2 (C-C motif chemokine ligand 2): ExTRI2; PMID 19443025
- LYN (LYN proto-oncogene, Src family tyrosine kinase): ExTRI2; PMID 11369500
- AHI1 (Abelson helper integration site 1): ExTRI2; PMID 19211505
- TP53 (tumor protein p53): ExTRI2; PMID 27053350, 22352870
- TNF (tumor necrosis factor): ExTRI2 (2 up, 1 down); PMID 8350043, 26232427, 15772366

Repressed targets (12):
- APP (amyloid beta precursor protein): ExTRI2 (0 up, 2 down); PMID 32146679, 30277607
- BAX (BCL2 associated X, apoptosis regulator): ExTRI2 (1 up, 1 down); PMID 27053350, 24145282
- CD1A (CD1a molecule): ExTRI2; PMID 26584215
- CEBPB (CCAAT enhancer binding protein beta): ExTRI2; PMID 12900520
- GH1 (growth hormone 1): ExTRI2; PMID 26141394
- MDM2 (MDM2 proto-oncogene): ExTRI2; PMID 17535448
- NLRC4 (NLR family CARD domain containing 4): ExTRI2 (0 up, 3 down); PMID 17535448, 23284055
- NLRP12 (NLR family pyrin domain containing 12): ExTRI2; PMID 32226298
- NOS2 (nitric oxide synthase 2): ExTRI2 (1 up, 2 down); PMID 32146679, 30277607, 16140274
- PKM (pyruvate kinase M1/2): ExTRI2; PMID 36928396
- SPI1 (Spi-1 proto-oncogene): ExTRI2; PMID 35810308
- TP73 (tumor protein p73): ExTRI2 (2 up, 1 down); PMID 17535448

Targets with no sign in the literature, given a positive sign by the database's default rules (13):
- ADAM15 (ADAM metallopeptidase domain 15): ExTRI2; PMID 11741929, 15263807
- ALOX15 (arachidonate 15-lipoxygenase): ExTRI2; PMID 21878628
- APOBEC3G (apolipoprotein B mRNA editing enzyme catalytic subunit 3G): ExTRI2; PMID 15752743
- CBL (Cbl proto-oncogene): ExTRI2; PMID 10092522
- CSF3R (colony stimulating factor 3 receptor): ExTRI2; PMID 9790917
- CTNND1 (catenin delta 1): ExTRI2; PMID 10092522
- ELMO1 (engulfment and cell motility 1): ExTRI2; PMID 15952790, 12029088
- MAOA (monoamine oxidase A): ExTRI2; PMID 21878628
- MRC1 (mannose receptor C-type 1): ExTRI2; PMID 21878628
- PLCG1 (phospholipase C gamma 1): ExTRI2; PMID 7682059
- PPP1CA (protein phosphatase 1 catalytic subunit alpha): ExTRI2; PMID 16283202
- TIMELESS (timeless circadian regulator): ExTRI2; PMID 23266470
- TNK2 (tyrosine kinase non receptor 2): ExTRI2; PMID 14506255
